Organism: Pseudomonas paraeruginosa PA7
EC: 4.2.1.59

## Reactions catalysed
a 3R-hydroxyglutaryl-[acp] methyl ester => Water + Enoylglutaryl-[acp] methyl ester 
3-Hydroxypimeloyl-[acp] methyl ester  => an enoylpimeloyl-[acp] methyl ester + Water
a 3R-hydroxy cis Δ7-tetradecenoyl-[acp] => Water +  trans-Δ3-cis-Δ7-tetradecenoyl-[acp]
3R-hydroxy cis Δ9-hexadecenoyl-[acp]  => Water + trans-Δ3-cis-Δ9-hexadecenoyl-[acp]
(R)-3-hydroxy-cis-vaccenoyl-[acp]  => Water + cis-vaccen-2-enoyl-[acp] 
(R)-3-hydroxybutanoyl-[acp] => Water + crotonyl-[acp] 
(R)-3-hydroxyhexanoyl-[acp]  => Water + trans hex-2-enoyl-[acp]
an (R)-3-hydroxydecanoyl-[acp]  => Water + a trans-Δ2-decenoyl-[acp] 
(R)-3-hydroxydodecanoyl-[acp]  => Water + trans dodec-2-enoyl-[acp]
(R)-3-hydroxypalmitoyl-[acp]  => Water +  trans hexadecenoyl-[acp]
(3R)-3-Hydroxyacyl-[acyl-carrier protein]  => Water +  trans-2-enoyl-[acyl-carrier protein]

## Function
Involved in unsaturated fatty acids biosynthesis. Catalyzes the dehydration of short chain beta-hydroxyacyl-ACPs and long chain saturated and unsaturated beta-hydroxyacyl-ACPs.

Enzyme or complex: 3-hydroxyacyl-[acyl-carrier-protein] dehydratase (3-hydroxyacyl-[acyl-carrier-protein] dehydratase FabZ, fabZ, UniProt A6V1E3)